Organism: Pseudomonas paraeruginosa PA7
EC: 2.6.99.2
Copies in the complex: 8

Function:
Catalyzes the complicated ring closure reaction between the two acyclic compounds 1-deoxy-D-xylulose-5-phosphate (DXP) and 3-amino-2-oxopropyl phosphate (1-amino-acetone-3-phosphate or AAP) to form pyridoxine 5'-phosphate (PNP) and inorganic phosphate.

Enzyme or complex: Pyridoxine 5'-phosphate synthase (pdxJ, UniProt A6VAK3)